Pathway figure: Regulation of FOXO3 and Beta-catenin by AKT, ERK, and IKK signaling pathway
Paper: Regulation of Ubiquitination-Mediated Protein Degradation by Survival Kinases in Cancer. Hirohito Yamaguchi, et al. Front Oncol. 2012;2:15. PMC3355968, F1
Automatic matches of the figure's words to Homo sapiens gene names (unchecked): FOXO3, MDM2, CTNNB1, SKP2

Caption: Regulation of FOXO3 and β-catenin by AKT, ERK, and IKK signaling pathway. (A) AKT, ERK, and IKK phosphorylates FOXO3 at different sites and induces its ubiquitination and subsequent degradation via SKP2, MDM2, and β-TrCP, respectively. (B) AKT and ERK phosphorylates GSK3β and inhibit it. GSK3β phosphorylates catenin and induces its ubiquitination and subsequent degradation via β-TrCP. Both AKT and IKKα phosphorylate β-catenin and stabilize it.
